Sequestosome 1/p62: A multitasker in the regulation of malignant tumor aggression (Review)
Sequestosome 1/p62: A multitasker in the regulation of malignant tumor aggression (Review). Jinlong Tang, et al. Int J Oncol. 2021 Oct;59(4):77. PMC8425587, F6

Molecular mechanisms of SQSTM1/p62 in regulating urological cancer. In prostate cancer, SQSTM1/p62 aggregation and phosphorylation may facilitate autophagy and AR degradation owing to the activation of the Raf/MEK/ERK pathway and the IL-1β and hypoxia-activated AMPK pathway, respectively. Moreover, in a nutrient-rich environment or in the presence of EGF, SQSTM1/p62 can promote autophagy, proliferation and malignant transformation by tightly binding either to MEKK3 or NBR1 to recruit TRAF6 and direct mTORC1 to lysosomes through the SQSTM1/p62 PB1 domain or to Ack1 to prolong EGFR survival through the SQSTM1/p62 UBA domain. In CAFs, SQSTM1/p62 deletion may cause stimulation of the mTORC1/c-myc/GSH/IL-6/TGF-β pathway, which facilitates the action of nearby prostate cancer cells in combating malignant transformation, proliferation and invasion (red arrow). In renal cell carcinoma, hypoxia-induced SQSTM1/p62 may not only directly bind to and drive ubiquitylated HIF2α to autophagosomes for degradation, but may also form a positive feedback loop with HIF1α by inactivating VHL E3, facilitating renal cell survival in unfavorable environments. TRAF6, TNF receptor-associated factor 6; PB1, Phox and Bem1p; NBR1, neighbor of BRCA1 gene 1; TB, TRAF6-binding domain; UBA, ubiquitin-associated domain; SQSTM1, sequestosome 1; NBR1, neighbor of BRCA1; Ack1, activate Cdc42-associated kinase 1; CAFs, cancer-associated fibroblasts; mTORC1, mechanistic target of rapamycin complex 1; GSH, glutathione; HIF1α, hypoxia-inducible factor 1α.

Text mining of the figure suggests these Homo sapiens genes: EGF, NBR1, TRAF6, EGFR, HIF1A, VHL, AR
